Organism: Chloroflexia
Source: RegPrecise 3
Regulator type: RNA regulatory element
Genomes: Herpetosiphon aurantiacus ATCC 23779 (2 genes); Chloroflexus aggregans DSM 9485 (2 genes); Roseiflexus sp. RS-1 (2 genes); Roseiflexus castenholzii DSM 13941 (2 genes); Chloroflexus sp. Y-400-fl (2 genes)

Regulated gene orthologs, most conserved first:
- rplJ (LSU ribosomal protein L10p (P0)): 5 of 5 genomes (Haur_0140, Cagg_1474, RoseRS_3328, Rcas_4318, Chy400_2356)
- rplL (LSU ribosomal protein L7/L12 (P1/P2)): 5 of 5 genomes (Haur_0141, Cagg_1473, RoseRS_3329, Rcas_4317, Chy400_2357)

Regulog: L10_leader - Chloroflexia
Biological process: Ribosome biogenesis
Regulator family: RF00557
